Pathway figure: Metabolic polarisation of macrophages
Paper: The burden of metabolic syndrome on osteoarthritic joints. Bruce M. Dickson, et al. Arthritis Res Ther. 2019;21:289. PMC6915944, Fig. 2

Caption: Metabolic polarisation of macrophages. Circulating monocytes are recruited into the synovium whereby they differentiate into non-activated macrophages. Hyperglycaemia, insulin resistance, and pro-inflammatory cytokines inhibit AMPK activity resulting in HIF-1α stabilisation and increases in aerobic glycolysis. Increases in glycolysis are accompanied by increased PPP activity, and both are involved in M1 macrophage polarisation. Succinate stabilises HIF-1α. Citrate promotes aerobic glycolysis and inflammatory cytokine expression. Obesity and nutrient excess hyperactivate mTORC1 resulting in Akt inhibition and defective M2 polarisation. M2 polarisation is promoted by AMPK activity. AMPK is stimulated by nutrient deprivation, metformin, and adiponectin. Resolvin D1 promotes the re-polarisation of macrophages to the M1 phenotype. AMPK, 5′ adenosine monophosphate-activated protein kinase; HIF-1α, hypoxia-inducible factor alpha; PPP, pentose phosphate pathway; mTORC1, mammalian target of rapamycin complex 1; TNF-α, tumour necrosis factor alpha; MMP, matrix metalloproteinase; ROS, reactive oxygen species; IL, interleukin; TGF-β, transforming growth factor beta; VEGF, vascular endothelial growth factor. (A) CD11c, (B) CD14, (C) CD86, and (D) CD206
